Fructose and mannose metabolism (pathway)

ModelSEED model template for Gram-negative bacteria, version 7. Each reaction is followed by the functional roles that bring it into a model.

NAD + Sorbitol <=> NADH + H+ + D-Fructose (rxn00634; conditional)
  requires: Sorbitol dehydrogenase (EC 1.1.1.14)
ATP + D-Fructose => ADP + H+ + D-fructose-1-phosphate (rxn00627; conditional)
ATP + D-fructose-1-phosphate => ADP + H+ + D-fructose-1,6-bisphosphate (rxn01492; conditional)
  requires: Tagatose-6-phosphate kinase (EC 2.7.1.144) AND 1-phosphofructokinase (EC 2.7.1.56)
D-Mannose <=> D-Fructose (rxn00636; conditional)
  requires: D-mannose isomerase (EC 5.3.1.7)
D-Fructose + Protein N-pros-phosphohistidine <=> D-fructose-1-phosphate + Protein histidine (rxn06348; conditional)
D-fructose-1-phosphate <=> Glycerone-phosphate + D-Glyceraldehyde (rxn01870; conditional)
  requires: Fructose-bisphosphate aldolase class II (EC 4.1.2.13)
ATP + D-Glyceraldehyde => ADP + H+ + Glyceraldehyde3-phosphate (rxn00780; conditional)
H2O + GDP-mannose <=> 2 H+ + GMP + D-Mannose1-phosphate (rxn00639; conditional)
  requires: GDP-mannose pyrophosphatase YffH OR GDP-mannose pyrophosphatase NudK
NADP + Sorbitol <=> NADPH + D-Glucose + H+ (rxn01310; conditional)
L-Rhamnose <=> L-Rhamnulose (rxn01761; conditional)
  requires: L-rhamnose isomerase (EC 5.3.1.14)
ATP + L-Rhamnulose => ADP + H+ + L-Rhamnulose 1-phosphate (rxn02161; conditional)
  requires: Rhamnulokinase (EC 2.7.1.5)
L-Rhamnulose 1-phosphate <=> Glycerone-phosphate + L-Lactaldehyde (rxn01621; conditional)
  requires: Rhamnulose-1-phosphate aldolase (EC 4.1.2.19) OR Predicted lactaldehyde dehydrogenase (EC 1.2.1.22) OR Predicted rhamnulose-1-phosphate aldolase (EC 4.1.2.19)
2-Dehydro-3-deoxy-L-rhamnonate <=> Pyruvate + L-Lactaldehyde (rxn01619; conditional)
  requires: 2-keto-3-deoxy-L-rhamnonate aldolase (EC 4.1.2.53)
L-Fuculose1-phosphate <=> Glycerone-phosphate + L-Lactaldehyde (rxn01620; conditional)
  requires: L-fuculose phosphate aldolase (EC 4.1.2.17)
L-Rhamnose <=> L-Rhamnofuranose (rxn01762; gapfilling)
NAD + L-Rhamnofuranose <=> NADH + H+ + L-Rhamno-1,4-lactone (rxn02770; conditional)
H2O + L-Rhamno-1,4-lactone <=> H+ + L-Rhamnonate (rxn02675; conditional)
L-Rhamnonate <=> H2O + 2-Dehydro-3-deoxy-L-rhamnonate (rxn02676; conditional)
  requires: L-rhamnonate dehydratase (EC 4.2.1.90)
H2O + ADP-mannose <=> AMP + 2 H+ + D-Mannose1-phosphate (rxn01936; conditional)
FAD + H+ + Sorbitol <=> L-Sorbose + FADH2 (rxn02092; conditional)
L-Sorbose + Protein N-pros-phosphohistidine <=> L-Sorbose 1P + Protein histidine (rxn06578; conditional)
  requires: PTS system, sorbose-specific IIC component AND PTS system, mannose-specific IIC component AND PTS system, sorbose-specific IIA component AND PTS system, sorbose-specific IIB component (EC 2.7.1.206) AND PTS system, sorbose-specific IID component AND PTS system, sorbose-specific IIA component (EC 2.7.1.206)
NADPH + H+ + L-Sorbose 1P <=> NADP + Sorbitol 6-phosphate (rxn02313; conditional)
  requires: L-sorbose 1-phosphate reductase (EC 1.1.1.-)
NAD + Sorbitol 6-phosphate <=> NADH + H+ + D-fructose-6-phosphate (rxn03886; conditional)
  requires: Sorbitol-6-phosphate 2-dehydrogenase (EC 1.1.1.140)
ATP + H+ + D-fructose-6-phosphate => ADP + D-Fructose 2,6-bisphosphate (rxn01971; conditional)
H2O + D-Fructose 2,6-bisphosphate => Phosphate + H+ + beta-D-Fructose 2-phosphate (rxn01969; conditional)
  requires: fructose-2,6-bisphosphate 6-phosphatase (EC 3.1.3.54)
H2O + beta-D-Fructose 2-phosphate => Phosphate + H+ + D-Fructose (rxn00632; conditional)
NAD + D-Mannitol <=> NADH + H+ + D-Fructose (rxn00629; conditional)
  requires: Multiple polyol-specific dehydrogenase (EC 1.1.1.-)
NADP + D-Mannitol <=> NADPH + H+ + D-Fructose (rxn00630; conditional)
L-Fucose <=> L-Fuculose (rxn02263; conditional)
  requires: L-fucose isomerase (EC 5.3.1.25)
ATP + L-Fuculose => ADP + H+ + L-Fuculose1-phosphate (rxn02319; conditional)
  requires: L-fuculokinase (EC 2.7.1.51)
ATP + D-Allose => ADP + D-Allose 6-phosphate (rxn02552; conditional)
  requires: D-allose kinase (EC 2.7.1.55)
D-Allose 6-phosphate <=> Allulose 6-phosphate (rxn08113; conditional)
Allulose 6-phosphate <=> H+ + D-fructose-6-phosphate (rxn08118; conditional)
  requires: D-allulose-6-phosphate 3-epimerase (EC 5.1.3.-)
L-Fuconate <=> H2O + 2-Dehydro-3-deoxy-L-fuconate (rxn02617; conditional)
H+ + GDP-mannose + 3-Phosphoglycerate <=> GDP + 2-(alpha-D-Mannosyl)-3-phosphoglycerate (rxn04021; conditional)
H2O + 2-(alpha-D-Mannosyl)-3-phosphoglycerate => Phosphate + H+ + alpha-Mannosylglycerate (rxn04037; conditional)
Sorbitol + Protein N-pros-phosphohistidine <=> Sorbitol 6-phosphate + Protein histidine (rxn06983; conditional)
NAD + L-Fucose <=> NADH + H+ + L-Fucono-1,5-lactone (rxn14044; conditional)
beta-L-Rhamnose <=> L-Rhamnulose (rxn15337; conditional)
  requires: L-rhamnose isomerase (EC 5.3.1.14)
alpha-L-Rhamnose <=> L-Rhamnulose (rxn15338; conditional)
  requires: L-rhamnose isomerase (EC 5.3.1.14)
2 Cytochrome c3+ + D-Mannitol <=> 2 H+ + D-Fructose + 2 Cytochrome c2+ (rxn00626; conditional)
H2O + D-glucitol 6-phosphate => Phosphate + D-Mannitol (rxn01560; conditional)
D-Mannitol + Protein N-pros-phosphohistidine <=> D-glucitol 6-phosphate + Protein histidine (rxn06224; conditional)